pi4k2b, phosphatidylinositol 4-kinase type 2 beta (Danio rerio)

Lipid-related gene in the LIPID MAPS Proteome Database (LMP012109). Gene ID 564750. UniProt Q49GP5.

Synonyms: zgc:158305
Alternate names: phosphatidylinositol 4-kinase type 2-beta; PI4KII-beta; pi4kII beta; phosphatidylinositol 4-kinase II beta; phosphatidylinositol 4-kinase type II-beta
EC Number: 2.7.1.67
Catalytic Activity: ATP + 1-phosphatidyl-1D-myo-inositol = ADP + 1-phosphatidyl-1D-myo-inositol 4-phosphate.
Function: Contributes to the overall PI4-kinase activity of the cell. The phosphorylation of phosphatidylinositol (PI) to PI4P is the first committed step in the generation of phosphatidylinositol 4,5-bisphosphate (PIP2), a precursor of the second messenger inositol 1,4,5-trisphosphate (InsP3) (By similarity). {ECO:0000250}.
Similarity: Belongs to the PI3/PI4-kinase family. Type II PI4K subfamily. {ECO:0000305}.
Similarity: Contains 1 PI3K/PI4K domain. {ECO:0000305}.
Subcellular Location: Cytoplasm {ECO:0000250}. Membrane {ECO:0000250}.
KEGG pathways: Inositol phosphate metabolism; Metabolic pathways; Phosphatidylinositol signaling system
GO function: 1-phosphatidylinositol 4-kinase activity (IEA); ATP binding (IEA)
GO process: pectoral fin development (IMP)
GO component: cytoplasm (IEA); membrane (IEA)
Domains: Phosphatidylinositol 3-/4-kinase, catalytic domain